Disease: Nonaka myopathy (NM)
KEGG disease H00596
Also called: Nonaka distal myopathy; Hereditary inclusion body myopathy (HIBM)
Category: Nervous system disease; Musculoskeletal disease

Nonaka myopathy, also known as hereditary inclusion body myopathy (HIBM) is an adult onset slowly progressive myopathy secondary to mutations in the UDP-N-acetylglucosamine 2-epimerase/N-acetylmannosamine kinase (GNE) gene that encodes a bifunctional enzyme which catalyzes the rate-limiting step in sialic acid biosynthesis. The presence of scattered small angular and atrophic fibers.

## Genes
* GNE (glucosamine (UDP-N-acetyl)-2-epimerase/N-acetylmannosamine kinase)

## Pathways
* Amino sugar and nucleotide sugar metabolism (hsa00520)

## Parent group
* Distal myopathy

## Classification
* Human diseases in ICD-11 classification > 08 Diseases of the nervous system > Diseases of neuromuscular junction or muscle > Primary disorders of muscles > 8C75  Distal myopathies

## Cross-references
* ICD-11: 8C75
* ICD-10: G71.8
* MeSH: C536816
* OMIM: 605820

## References
* Malicdan MC et al. Perspectives on distal myopathy with rimmed vacuoles or hereditary inclusion body myopathy: contributions from an animal model. Lack of sialic acid, a central determinant in sugar chains, causes myopathy? Acta Myol 26:171-5 (2007)
* Udd B. Molecular biology of distal muscular dystrophies--sarcomeric proteins on top. Biochim Biophys Acta 1772:145-58 (2007) doi:10.1016/j.bbadis.2006.08.005
* Eisenberg I et al. The UDP-N-acetylglucosamine 2-epimerase/N-acetylmannosamine kinase gene is mutated in recessive hereditary inclusion body myopathy. Nat Genet 29:83-7 (2001) doi:10.1038/ng718
